Organism: Homo sapiens
Source: CORUM
Cell line: 293T cells
Purification: cosedimentation through density gradient; far western blotting; chromatography technology
Reference: PMID 9250675

Subunits (8):
- CCT4 (chaperonin containing TCP1 subunit 4): T-complex protein 1 subunit delta
- CCT7 (chaperonin containing TCP1 subunit 7): T-complex protein 1 subunit eta
- CCT3 (chaperonin containing TCP1 subunit 3): T-complex protein 1 subunit gamma
- TCP1 (t-complex 1): T-complex protein 1 subunit alpha
- CCT2 (chaperonin containing TCP1 subunit 2): T-complex protein 1 subunit beta
- CCT8 (chaperonin containing TCP1 subunit 8): T-complex protein 1 subunit theta
- CCT6A (chaperonin containing TCP1 subunit 6A): T-complex protein 1 subunit zeta
- CCT5 (chaperonin containing TCP1 subunit 5): T-complex protein 1 subunit epsilon

Complex: CCT complex (chaperonin containing TCP1 complex)
The chaperonins are a family of molecular chaperones involved in protein folding, assembly and transport. The chaperonin-containing TCP-1 (CCT) is abundant in eukaryotic cytosol. CCT micro-complexes have mol. wts ranging from 120 to 250 kDa and are present in cells at lower abundance (<5%) as compared with intact CCT.
Synonyms: CCT micro-complex
Functions: ATP binding; cytoplasm; protein folding; protein stabilization
